MNXR153131: CMP-N-acetylneuraminate monooxygenase, NADPH

Reaction: NADH + CMP-N-acetyl-beta-neuraminate + H(+) + O2 = CMP-N-glycoloyl-beta-neuraminate + NAD(+) + H2O
Mass and charge balanced.
EC numbers: 1.14.18.2 (CMP-N-acetylneuraminate monooxygenase)

The same reaction in each source database:
- BiGG CACNAO2 (CMP-N-acetylneuraminate monooxygenase, NADPH): H2O H2O + Nicotinamide adenine dinucleotide + CMP-N-glycoloylneuraminate = H+ + Nicotinamide adenine dinucleotide - reduced + O2 O2 + CMP-N-acetylneuraminate
- BiGG r0267 (CMP-N-acetylneuraminate,ferrocytochrome-b5:oxygen oxidoreductase (N-acetyl-hydroxylating) Aminosugars metabolism): H2O H2O + Nicotinamide adenine dinucleotide + (2R,4S,5R,6R)-2-[({[(2R,3S,4R,5R)-5-(4-amino-2-oxo-1,2-dihydropyrimidin-1-yl)-3,4-dihydroxyoxolan-2-yl]methoxy}phosphinato)oxy]-4-hydroxy-5-(2-hydroxyacetamido)-6-[(1R,2R)-1,2,3-trihydroxypropyl]oxane-2-carboxylate = H+ + Nicotinamide adenine dinucleotide - reduced + O2 O2 + CMP-N-acetylneuraminate
- SABIO-RK 1374: NADH + H+ + O2 + CMP-N-acetylneuraminate = NAD+ + H2O + CMP-N-glycoloylneuraminate
- ModelSEED rxn35620 (CMP-N-acetylneuraminate hydroxylase; 1.14.13.45-RXN.c.metaexp.NAD_NADH; CMP-N-acetylneuraminate monooxygenase; CMP-Neu5Ac hydroxylase): NADH + O2 + H+ + CMP-N-acetylneuraminate = H2O + NAD + CMP-NeuNGc
- VMH r0267: O2 + h + Nicotinamide adenine dinucleotide - reduced + CMP-N-acetyl-beta-neuraminate(2-) => Water + Nicotinamide adenine dinucleotide + (2R,4S,5R,6R)-2-[({[(2R,3S,4R,5R)-5-(4-amino-2-oxo-1,2-dihydropyrimidin-1-yl)-3,4-dihydroxyoxolan-2-yl]methoxy}phosphinato)oxy]-...
